Mitotic Prometaphase

Organism: Homo sapiens
Source: Reactome R-HSA-68877; GO: mitotic prometaphase (GO:0000236)

The dissolution of the nuclear membrane marks the beginning of the prometaphase. Kinetochores are created when proteins attach to the centromeres. Microtubules then attach at the kinetochores, and the chromosomes begin to move to the metaphase plate.

Parent pathway: M Phase
Contains the pathways:
- Resolution of Sister Chromatid Cohesion
- EML4 and NUDC in mitotic spindle formation
- Recruitment of NuMA to mitotic centrosomes
- Condensation of Prometaphase Chromosomes

Steps:

Step 1: Kinetochore capture of astral microtubules
Reaction: Kinetochore + 15 Microtubule => Microtubule-bound kinetochore
Takes place in: cytosol
The human kinetochore, is a complex proteinaceous structure that assembles on centromeric DNA and mediates the association of mitotic chromosomes with spindle microtubules in prometaphase. The molecular composition of the human kinetochore is reviewed in detail in Cheeseman et al., 2008. This complex structure is composed of numerous protein complexes and networks including: the constitutive centromere-associated network (CCAN) containing several sub-networks such as (CENP-H, I, K), (CENP-50/U, O, P, Q, R), the KMN network (containing KNL1, the Mis12 complex, and the Ndc80 complex), the chromosomal passenger complex, the mitotic checkpoint complex, the nucleoporin 107-160 complex and the RZZ complex.
At prometaphase, following breakdown of the nuclear envelope, the kinetochores of condensed chromosomes begin to interact with spindle microtubules. In humans, 15-20 microtubules are bound to each kinetochore (McEwen et al., 2001), and the attachment of 15 microtubules to the kinetochore is shown in this reaction. Recently, it was found that the core kinetochore-microtubule attachment site is within the KMN network and is likely to be formed by two closely apposed low-affinity microtubule-binding sites, one in the Ndc80 complex and a second in KNL1 (Cheeseman et al., 2006).
Where:
  Kinetochore = complex of KIF2C, RCC2, RZZ complex, PPP1CC, RPS27, MAD1L1, Kif2B, AHCTF1, PP2A, Clasp1, CLIP1, SKA1, CDC20, BUB1, RanGap1, CCAN network, Mitotic checkpoint complex, Clasp2, CENPA, RANBP2, PLK1, SPDL1, INCENP, NudC, KIF18A, MAPRE1, CKAP5, Nup107-160 complex, TAOK1, SGO1, Chromosome passenger complex, KMN network, NDEL1, SKA2, XPO1, NDE1, B9D2, SGO2, CENPF, CENPE, PAFAH1B1, ERCC6L, Kif2a, Dynein complex
  RZZ complex = complex of Zwilch, ZW10, KNTC1
  PP2A = complex of PP2A regulatory subunit B56, PP2A-catalytic subunit C, PP2A-subunit A
  PP2A regulatory subunit B56 = any of PPP2R5A, PPP2R5B, PPP2R5D, PPP2R5C, PPP2R5E
  PP2A-catalytic subunit C = any of PPP2CA, PPP2CB
  PP2A-subunit A = any of PPP2R1A, PPP2R1B
  CCAN network = complex of CENP-(H,I, K) complex, CENPM, APITD1 (CENPS), CENP-O complex, CENPT, CENPN, CENPC1, CENPL
  CENP-(H,I, K) complex = complex of CENPI, CENPK, CENPH
  CENP-O complex = complex of CENPP, MLF1IP (CENPU), CENPO, CENPQ, ITGB3BP
  Mitotic checkpoint complex = complex of CDC20, BUB1B, BUB3, MAD2L1
  Nup107-160 complex = complex of Nup107, SEC13, NUP98-5, Nup37, Nup133, SEH1L-1, Nup85, Nup160, Nup43
  Chromosome passenger complex = complex of CDCA8, AURKB, INCENP, BIRC5
  KMN network = complex of KNL1:ZWINT, NDC80 complex, Mis12 complex
  KNL1:ZWINT = complex of KNL1, Zwint
  NDC80 complex = complex of SPC24, NUF2, SPC25, NDC80
  Mis12 complex = complex of DSN1, PMF1, MIS12, NSL1
  Dynein complex = complex of 2 DLCs, 2 DLIs, DHC dimer, 2 DICs
  DLCs = any of DYNLL1, DYNLL2
  DLIs = any of DYNC1LI2, DYNC1LI1
  DHC dimer = complex of 2 DYNC1H1
  DICs = any of DYNC1I1, DYNC1I2
  Microtubule = complex of 13 Microtubule protofilament
  Microtubule-bound kinetochore = complex of Kinetochore, 15 Microtubule
Evidence (PubMed): 16622419, 16622420, 11553716, 17030981, 17129783, 18097444
Leads on, in another pathway, to: EML4 recruits NUDC to mitotic spindle (in EML4 and NUDC in mitotic spindle formation); Kinetochore assembly (in Resolution of Sister Chromatid Cohesion)

Genes (sub-pathways included) (189): ACTR1A, AHCTF1, AKAP9, ALMS1, AURKB, B9D2, BIRC5, BUB1, BUB1B, BUB3, CCNB1, CCNB2, CCP110, CDC20, CDCA5, CDCA8, CDK1, CDK5RAP2, CENPA, CENPC, CENPE, CENPF, CENPH, CENPI, CENPK, CENPL, CENPM, CENPN, CENPO, CENPP, CENPQ, CENPS, CENPT, CENPU, CEP131, CEP135, CEP152, CEP164, CEP192, CEP250, CEP290, CEP41, CEP43, CEP57, CEP63, CEP70, CEP72, CEP76, CEP78, CETN2, CKAP5, CLASP1, CLASP2, CLIP1, CNTRL, CPAP, CSNK1D, CSNK1E, CSNK2A1, CSNK2A2, CSNK2B, DCTN1, DCTN2, DCTN3, DSN1, DYNC1H1, DYNC1I1, DYNC1I2, DYNC1LI1, DYNC1LI2, DYNLL1, DYNLL2, EML4, ERCC6L, FIRRM, HAUS1, HAUS2, HAUS3, HAUS4, HAUS5, HAUS6, HAUS7, HAUS8, HDAC8, HSP90AA1, INCENP, ITGB3BP, KIF18A, KIF2A, KIF2B, KIF2C, KNL1, KNTC1, MAD1L1, MAD2L1, MAPRE1, MIS12, MZT1, MZT2A, MZT2B, NCAPD2, NCAPG, NCAPH, NDC80, NDE1, NDEL1, NEDD1, NEK2, NEK6, NEK7, NEK9, NINL, NME7, NSL1, NUDC, NUF2, NUMA1, NUP107, NUP133, NUP160, NUP37, NUP43, NUP85, NUP98, ODF2, OFD1, PAFAH1B1, PCM1, PCNT, PDS5A, PDS5B, PLK1, PLK4, PMF1, PPP1CC, PPP2CA, PPP2CB, PPP2R1A, PPP2R1B, PPP2R5A, PPP2R5B, PPP2R5C, PPP2R5D, PPP2R5E, PRKACA, PRKAR2B, RAD21, RANBP2, RANGAP1, RCC2, RPS27, SDCCAG8, SEC13, SEH1L, SFI1, SGO1, SGO2, SKA1, SKA2, SMC1A, SMC2, SMC3, SMC4, SPC24, SPC25, SPDL1, SSNA1, STAG1, STAG2, TAOK1, TUBA1A, TUBA4A, TUBB, TUBB4A, TUBB4B, TUBG1, TUBG2, TUBGCP2, TUBGCP3, TUBGCP4, TUBGCP5, TUBGCP6, WAPL, XPO1, YWHAE, YWHAG, ZW10, ZWILCH, ZWINT